Organism: Bacillus subtilis 168
Source: SubtiWiki

Activated targets (1):
- sda (BSU_25690), developmental checkpoint protein

Repressed targets (23):
Operon thdF-gidA-gidB-noc
  - thdF (BSU_41020), part of 5-carboxymethylaminomethyluridine-tRNA synthase complex (with GidA)
  - gidA (BSU_41010), part of 5-carboxymethylaminomethyluridine-tRNA synthase complex (with ThdF)
  - gidB (BSU_41000), 7-methylguanosine methyltransferase specific for the 16S rRNA
  - noc (BSU_40990), effector of nucleoid occlusion
- arrA, antisense RNA repressor of [a gene]
- sacT (BSU_38070), transcriptional antiterminator
Operon yybN-yybM-yybL-yybK-yybJ
  - yybN (BSU_40580), unknown
  - yybM (BSU_40590), unknown
  - yybL (BSU_40600), ABC transporter (permease)
  - yybK (BSU_40610), ABC transporter (membrane protein)
  - yybJ (BSU_40620), ABC transporter (ATP-binding protein)
- yydA (BSU_40230), pseudouridine methyltransferase
Operon sunA-sunT-bdbA-sunS-bdbB
  - sunA (BSU_21480), sublancin 168 antimicrobial precursor peptide
  - sunT (BSU_21470), sublancin 168 lantibiotic ABC transporter
  - bdbA (BSU_21460), thiol-disulfide oxidoreductase
  - sunS (BSU_21450), sublancin S-glycosyltransferase
  - bdbB (BSU_21440), thiol-disulfide oxidoreductase
Operon arrA-rpmH
  - rpmH (BSU_41060), ribosomal protein L34 (bL34)
Operon ywcI-sacT
  - ywcI (BSU_38080), unknown
- vpr (BSU_38090), minor extracellular serine protease
Operon yxaJ-yxaL
  - yxaJ (BSU_39950), unknown
  - yxaL (BSU_39940), unknown
- tsaC (BSU_36950), L-threonylcarbamoyl-AMP synthase

Regulon: dnaA regulon
replication initiation protein
Regulator gene: chromosomal replication initiator informational ATPase
Function: SW.3.1.1
Locus: BSU_00010
References: PMID 16120674
